# uncharacterized protein
KEGG ortholog K06983
